uncharacterized protein
KEGG ortholog K09901

[Genes in model organisms]
- Escherichia coli K-12 MG1655: yciU
